# THRB
Organism: Homo sapiens
Protein name: Thyroid hormone receptor beta

Ligands in cell-cell communication lists:
1. Liothyronine: listed by MEBOCOST, MetaLinksDB; metabolite nuclear receptor; metabolite activation; metabolite binding; score 995
2. Thyroxine: listed by MEBOCOST, MetaLinksDB; metabolite nuclear receptor; metabolite activation
3. 17-Epiestriol: listed by MetaLinksDB; metabolite binding; score 393
4. 17-Hydroxyprogesterone: listed by MetaLinksDB; metabolite binding; score 443
5. 17a-Ethynylestradiol: listed by MetaLinksDB; metabolite binding; score 230
6. 5b-Dihydrotestosterone: listed by MetaLinksDB; metabolite binding; score 212
7. 9-cis-Retinoic acid: listed by MetaLinksDB; metabolite binding; score 358
8. Aldosterone: listed by MetaLinksDB; metabolite binding; score 358
9. Androstanedione: listed by MetaLinksDB; metabolite binding; score 290
10. Androstenedione: listed by MetaLinksDB; metabolite binding; score 284
11. Androstenol: listed by MetaLinksDB; metabolite binding; score 498; score 490
12. Bexarotene: listed by MetaLinksDB; metabolite binding; score 274
13. Budesonide: listed by MetaLinksDB; metabolite binding; score 322
14. Calcitriol: listed by MetaLinksDB; metabolite binding; score 578
15. Cholic acid: listed by MetaLinksDB; metabolite binding; score 388
16. Crustecdysone: listed by MetaLinksDB; metabolite binding; score 334
17. DIO3+TG: listed by OmniPath ligrecextra
18. Danazol: listed by MetaLinksDB; metabolite binding; score 347
19. Desoximetasone: listed by MetaLinksDB; metabolite binding; score 389
20. Dexamethasone: listed by MetaLinksDB; metabolite binding; score 300
21. Dihydrotestosterone: listed by MetaLinksDB; metabolite binding; score 436
22. Epitestosterone: listed by MetaLinksDB; metabolite binding; score 291
23. Estradiol: listed by MetaLinksDB; metabolite binding; score 503
24. Ethynodiol Diacetate: listed by MetaLinksDB; metabolite binding; score 351
25. Flunisolide: listed by MetaLinksDB; metabolite binding; score 294
26. Fluocinonide: listed by MetaLinksDB; metabolite binding; score 437
27. Fluorometholone: listed by MetaLinksDB; metabolite binding; score 249
28. Flurandrenolide: listed by MetaLinksDB; metabolite binding; score 346
29. Fluticasone propionate: listed by MetaLinksDB; metabolite binding; score 385
30. Isoursodeoxycholic acid: listed by MetaLinksDB; metabolite binding; score 393
31. Lithocholic acid: listed by MetaLinksDB; metabolite binding; score 518
32. Lthyroxine (made or released through TPO): listed by CellPhoneDB v5; ligand-receptor
33. Methyltestosterone: listed by MetaLinksDB; metabolite binding; score 352
34. Mifepristone: listed by MetaLinksDB; metabolite binding; score 571
35. NODAL (Nodal homolog): listed by Qiao 2014
36. Nandrolone: listed by MetaLinksDB; metabolite binding; score 363
37. Norethindrone: listed by MetaLinksDB; metabolite binding; score 446
38. Oleic acid: listed by MetaLinksDB; metabolite binding; score 388
39. PA(16:0/16:0): listed by MetaLinksDB; metabolite binding; score 484
40. Prednisolone: listed by MetaLinksDB; metabolite binding; score 306
41. Progesterone: listed by MetaLinksDB; metabolite binding; score 441
42. Sodium: listed by MetaLinksDB; metabolite binding; score 800
43. Spironolactone: listed by MetaLinksDB; metabolite binding; score 227
44. Stanozolol: listed by MetaLinksDB; metabolite binding; score 301
45. Sulfate: listed by MetaLinksDB; metabolite binding; score 800
46. T3 (made or released through DIO3+TG): listed by CellChatDB v2; Triiodothyronine signalling; non-protein signaling
47. Testosterone: listed by MetaLinksDB; metabolite binding; score 433
48. Testosterone Propionate: listed by MetaLinksDB; metabolite binding; score 310
49. Triiodothyronine (made or released through DIO3+TG): listed by CellPhoneDB v5; Signaling by Triiodothyronine; ligand-receptor
50. all-trans-Retinoic acid: listed by MetaLinksDB; metabolite binding; score 461